Regulon: ExuR regulon
Organism: Enterobacter sp. 638
Source: RegPrecise 3
Regulator type: Transcription factor
Regulation mode: repressor
Size: 9 genes in 7 operons
Method: comparative genomics reconstruction; positions are relative to the first gene's start codon
Biological process: Galacturonate utilization
Effector: Galacturonate
Regulator family: GntR/Others
Regulator locus tag: Ent638_3548
Regulog: ExuR - Enterobacteriales

Regulated operons:
Operon uxaC-uxaA
  Site: AAATTGGTGTGATAACTTT at -70 (score 6.2)
  uxaC (Ent638_3546): Uronate isomerase (EC 5.3.1.12)
  uxaA (Ent638_3545): Altronate hydrolase (EC 4.2.1.7)
Operon exuR
  Site: AAAGTGGTATAACAAATCA at -45 (score 6.1)
  exuR (Ent638_3548): D-galacturonate transcriptional repressor, GntR family
Operon exuT
  Site: AAAGTTGTATGACAAGTTA at -116 (score 6.2)
  exuT (Ent638_3547): Hexuronate transporter
Operon lfaR
  Site: GAAGTTGTGTGACAAGTTC at -175 (score 5.6)
  lfaR (Ent638_1314): putative transcriptional regulator, LacI family
Operon lfaT-lfaA
  Site: TAATCTGTGTGACAACCGA at -60 (score 4.4)
  lfaT (Ent638_1313): Putative MFS superfamily hexuronate transporter
  lfaA (Ent638_1312): Alpha-glucosidase (EC 3.2.1.20)
Operon uxuB
  Site: AAAGTtGTtatACcAaTaT at -193 (score 3.8)
  uxuB (Ent638_2768): D-mannonate oxidoreductase (EC 1.1.1.57)
Operon uxuA
  Site: ATATTGGTATAACAACTTT at -32 (score 5.7)
  uxuA (Ent638_2767): Mannonate dehydratase (EC 4.2.1.8)
